1Link between O‐linked N‐acetylglucosamine modification (O‐GlcNAcylation) and metabolic flux in the regulation of cellular homeostasis
Role of O‐linked N‐acetylglucosamine in the homeostasis of metabolic organs, and its potential links with diabetes and its complications. Katsutaro Morino, et al. J Diabetes Investig. 2021 Feb;12(2):130-136. PMC7858115, F1

1Link between O‐linked N‐acetylglucosamine modification (O‐GlcNAcylation) and metabolic flux in the regulation of cellular homeostasis. O‐GlcNacylation is determined by two key enzymes: O‐GlcNAc transferase (OGT) and O‐GlcNAcase (OGA). The activities of these two enzymes and substrate availability in each subcellular fraction determine the level of O‐GlcNAcylation of target proteins. Although most glucose enters the glycolytic or pentose phosphate pathways, approximately 1–5% enters the hexosamine biosynthesis pathway, which is a branch of glycolysis. Fructose‐6‐phosphate and glutamine are converted to glucosamine‐6‐phosphate (GlcN‐6‐P) by glutamine:fructose‐6‐phosphate transferase (GFAT). Acetyl coenzyme A (Acetyl‐CoA) then contributes to GlcNAc‐6‐phosphate (GlcNAc‐6‐P) synthesis. Uridine diphosphate (UDP)‐GlcNAc is produced using UDP and is used by OGT for O‐GlcNAcylation.

Text mining of the figure suggests these Homo sapiens genes: GFPT1, OGT
